Pathway figure: Molecular regulation of cell pluripotency in plants
Paper: The molecular regulation of cell pluripotency in plants. Chongyi Xu, et al. aBIOTECH. 2020 Jul;1(3):169-177. PMC9590476, F1
Candidate Homo sapiens genes, from OCR of the figure and alias matching: ESR1

Caption: Molecular regulations of phytohormone- and wound-induced somatic cell reprogramming in plants. The phytohormone-directed cell reprogramming occurs with the reactivation of lowly differentiated pericycle or pericycle-like cells within organs (red), during which high concentration of auxin triggers the formation of pluripotent callus with root meristematic property through a IAA14–ARF7/19–LBDs rooting signaling module synergistic with WOX11–LBD16 and PLT3/5/7 pathways, and some epigenetic regulators, such as ATXR2, JMJ30, HAG1, and PKL/PcG participate in this regulation by modification of key molecular components. By contrast, the wound-induced cell dedifferentiation occurs in multiple somatic cells at wound sites (purple), during which wound-induced JA signaling and ERF115–WIND1–ESR1 pathway are mainly responsible for early dedifferentiation events. Meanwhile, wound-activating cytokinin signaling and wound-induced auxin accumulation by JA–ERF109–ASA1 module may act synergistically to confer the pluripotency to wound-induced callus cells
